Ortholog: juxtaposed with another zinc finger protein 1
KEGG ortholog K19495
Symbol: JAZF1

[Diseases]
- Type 2 diabetes mellitus (H00409)

[Functional classification]
- KEGG Orthology (KO) > Not Included in Pathway or Brite > Unclassified: genetic information processing > Transcription

[Genes in model organisms]
- Homo sapiens (human): JAZF1
- Mus musculus (house mouse): Jazf1
- Drosophila melanogaster (fruit fly): CG12054
- Rattus norvegicus (rat): Jazf1
- Danio rerio (zebrafish): jazf1a, 572950

[Cross-references]
- GO: 0003714

[References]
- Nakajima T et al. TIP27: a novel repressor of the nuclear orphan receptor TAK1/TR4. Nucleic Acids Res 32:4194-204 (2004) doi:10.1093/nar/gkh741
